# FRAS1+FREM1+NPNT
Organism: Homo sapiens

Receptors in cell-cell communication lists:
ITGA8+ITGB1: listed by CellChatDB (via LIANA), LIANA consensus, OmniPath ligrecextra